Text mining of the figure suggests these Homo sapiens genes: BMP4, BMP2, LRP5, LRP6, SMAD1, SMAD5, SMAD2, SMAD3, APC, SMAD4, CTNNB1, MMP13, RUNX2, SOX9, ACAN

Caption: Overview of the roles of the WNT, BMP, and TGF-β signaling pathways in regulating chondrocyte hypertrophy. (A) WNT signaling, (B) BMP signaling, (C) TGF-β signaling. “→” represents positive actions. This figure was created with Figdraw (HOME for Researchers)
Paper: Targeting Chondrocyte Hypertrophy as Strategies for the Treatment of Osteoarthritis. Da-Long Dong, et al. Bioengineering (Basel). 2025 Jan;12(1). PMC11760869, F2
Pathway figure: Roles of the WNT, BMP, and TGFB signaling pathways in regulating chondrocyte hypertrophy
